Automatic matches of the figure's words to Homo sapiens gene names (unchecked): MAX, CLOCK, GLA

Caption: Overview of flowering regulation in Arabidopsis (LD model plant) and its parallels in SD crops: soybean (Glycine max), Chrysanthemum (Chrysanthemum seticuspe), and the tuberization pathway in potato (Solanum tuberosum). In Arabidopsis, central flowering regulators include the circadian clock and the interplay of florigens and antiflorigens to regulate flowering. Under LD photoperiods, the CO transcription factor activates FT expression. The FT protein moves from the leaves to the shoot apex, where it forms the Flowering Activation Complex (FAC) to initiate flowering. These regulators are conserved in SD crops, where they play critical roles in photoperiodic flowering, temperature-responsive flowering, and tuberization pathways. SD plants have evolved additional negative or antiflorigenic regulators (GmFT1a/4a in soybean, CsAFT in chrysanthemum, and StSP5G in potato) that suppress flowering and tuberization signals under LD or NB conditions or warm temperature
Paper: Translational insights into abiotic interactions: From Arabidopsis to crop plants. Adrienne H K Roeder, et al. Plant Cell. 2025 Jul;37(7). PMC12292048, F7
Pathway figure: Flowering regulation in Arabidopsis (LD model plant) and its parallels in SD crops: soybean (Glycine max), Chrysanthemum (Chrysanthemum seticuspe), and the tuberization pathway in potato (Solanum tuberosum)
